Reaction: nitrite + 2 ferricytochrome b + H2O = 2 ferrocytochrome b + nitric acid
Not balanced or not checked.

The same reaction in each source database:
- KEGG: Nitrate + 2 Ferrocytochrome b <=> Nitrite + H2O + 2 Ferricytochrome b

Names: ferrocytochrome-b:nitrate oxidoreductase; nitrate reductase (cytochrome)
EC numbers: 1.9.6.1 (nitrate reductase (cytochrome))
Source identifiers: KEGG R00792
MetaNetX MNXR147053
